Relations of Homo sapiens ADISSP in Comparative Toxicogenomics Database, through Pathway Commons
Pathway Commons computed the links between genes from records about chemicals. Many just mean that two genes share a chemical or a treatment in the cited papers.

ADISSP has its state changed by AQP7 [PMID 11972053, 32406909]; AQP9 [PMID 11972053, 19341753, 32406909]; AS3MT [PMID 28537708, 32406909]; CTSL [PMID 23968587, 32406909]; GSTO1 [PMID 16930657, 32406909]; OGA; PNP [PMID 12928150, 19248796, 32406909]; SLCO1B1 [PMID 16479312, 32406909].
ADISSP is affected by Copper [PMID 20971185]; Selenium [PMID 19244175]; Vitamin E [PMID 19244175]; arsenite(3-) [PMID 32406909]; cadmium atom [PMID 35301059]; calcitriol [PMID 21592394]; cobalt dichloride [PMID 19320972, 19376846]; copper(II) sulfate [PMID 19549813]; cyclosporin A [PMID 25562108]; diazinon [PMID 22964155]; enzyme inhibitor [PMID 23301498]; ivermectin [PMID 32959892]; methyl methanesulfonate [PMID 23649840]; paracetamol [PMID 26690555]; silicon dioxide [PMID 25895662]; temozolomide [PMID 31758290]; testosterone [PMID 21592394]; urethane [PMID 28818685]; valproic acid [PMID 23179753, 29154799, 37505509].
ADISSP is in a complex with G3BP1.